Automatic matches of the figure's words to Homo sapiens gene names (unchecked): ADCY1, ADCY2, ADCY3, ADCY4, ADCY5, ADCY6, ADCY7, ADCY8, ADCY9, ADCY10, DAGLB, NAPEPLD, CRK, MAPK14, MAPK1, AIMP2, GRAP2, AHSA1, POLDIP2, MAPK11, MAPK12, MAPK13, MAPK8, MAPK9, MAPK10, EPHB2, MAPK3, PRKAR1A, PRKAR1B, PRKAR2A, PRKAR2B, PRKACA, PRKACB, PRKACG

Caption: Schematic signaling pathways and biosynthesis/degradation of endocannabinoids in microglia. When eCB bind to CB2R on the microglial cell surface, the receptor initiates signaling through the canonical G-protein-dependent pathway and the non-canonical G-protein-independent pathway. Adenylyl cyclase (AC) is inhibited by the activation of Gi/o proteins; as a result, cAMP is reduced, followed by modulation of PKA signaling. Gβγ proteins activate certain calcium and potassium ion channels. Additionally, β-arrestin is recruited to CB2R to act as a receptor signal transducer or terminator. Three arms of the CB2R signaling pathway activate multiple downstream pathways, including several MAPKs (ERK, JNK, and p38 MAPK). AEA and 2-AG are mainly biosynthesized from NAPE by NAPE-PLD and from DAG by DAGLβ, respectively. AEA is degraded to arachidonic acid by FAAH, which is inhibited by PF3845 and URB597. 2-AG is degraded to arachidonic acid by MAGL and ABHD6, which are inhibited by JZL184 and WWL70, respectively. Arachidonic acid is a key precursor for prostaglandins.
Paper: Endocannabinoid Modulation of Microglial Phenotypes in Neuropathology. Mikiei Tanaka, et al. Front Neurol. 2020;11:87. PMC7033501, F1
Pathway figure: Schematic signaling pathways and biosynthesis/degradation of endocannabinoids in microglia
